RHEA:73727: (R)-benzodiazepinedione + dimethylallyl diphosphate = (2S,3R,11R)-aszonalenin + diphosphate

Participants:
- (R)-benzodiazepinedione [(3R)-3-(1H-Indol-3-ylmethyl)-3H-1,4-benzodiazepine-2,5-diol]: CHEBI:188914; formula C18H15N3O2, charge 0; SMILES O=C1N[C@H](Cc2c[nH]c3ccccc23)C(=O)Nc2ccccc21
- dimethylallyl diphosphate [prenyl diphosphate(3−)]: CHEBI:57623; formula C5H9O7P2, charge -3; SMILES CC(C)=CCOP(=O)([O-])OP(=O)([O-])[O-]
- (2S,3R,11R)-aszonalenin [(2S,3R,11R)-aszonalenin zwitterion]: CHEBI:192690; formula C23H23N3O2, charge 0; SMILES C=CC(C)(C)[C@@]12C[C@@H]3C([O-])=[NH+]c4ccccc4C(=O)N3[C@@H]1Nc1ccccc12
- diphosphate [diphosphate(3−)]: CHEBI:33019; formula HO7P2, charge -3; SMILES O=P([O-])([O-])OP(=O)([O-])O
Reaction SMILES (left to right): O=C1N[C@H](CC2=CNC3=CC=CC=C23)C(=O)NC2=CC=CC=C12.CC(C)=CCOP(=O)([O-])OP(=O)([O-])[O-]>>[H][C@@]12NC3=CC=CC=C3[C@]1(C(C)(C)C=C)C[C@]1([H])/C([O-])=[NH+]\C3=CC=CC=C3C(=O)N21.O=P([O-])([O-])OP(=O)([O-])O
Status: approved, chemically balanced.

Enzymes curated in Swiss-Prot (2 proteins, 2 organisms):
- Aspergillus fumigatus (Neosartorya fumigata): cdpNPT, Cyclic dipeptide prenyltransferase (D1D8L6; physiological direction left-to-right; experimental; PMID:19421461)
- Aspergillus fumigatus (strain ATCC MYA-4609 / CBS 101355 / FGSC A1100 / Af293) (Neosartorya fumigata): CdpNPT, Cyclic dipeptide prenyltransferase (Q4WB07; physiological direction left-to-right; experimental; PMID:19421461)

Literature: PMID:19421461
